MNXR185987: tRNA 4-demethylwyosine synthase (AdoMet-dependent)

Reaction: 4-demethylwyosine37 in tRNAPhe (MNXM1101032) + 5'-deoxyadenosine (MNXM1103313) + CO2 (MNXM13) + L-methionine (MNXM738804) + H2O (WATER) = S-adenosyl-L-methionine (MNXM1363767) + pyruvate (MNXM23) + tRNA containing N1-methylguanine (MNXM6426)
Not balanced or not checked.
Compounds:
- 4-demethylwyosine37 in tRNAPhe (MNXM1101032; metacycM:tRNAPhe-Containing-4-demethylwyosine-37), C13H13N5O11P2*2, charge -2, SMILES [*]OP(=O)([O-])OC[C@H]1O[C@@H](N2C=NC3=C2NC2=NC(C)=CN2C3=O)[C@H](O)[C@@H]1OP(=O)([O-])O[*]
- 5'-deoxyadenosine (MNXM1103313; chebi:17319), C10H13N5O3, charge 0, SMILES C[C@H]1O[C@@H](N2C=NC3=C2N=CN=C3N)[C@H](O)[C@@H]1O
- CO2 (MNXM13; chebi:16526), CO2, charge 0, SMILES O=C=O
- L-methionine (MNXM738804; chebi:57844), C5H11NO2S, charge 0, SMILES CSCC[C@H]([NH3+])C(=O)[O-]
- H2O (WATER; mnx:WATER), H2O, charge 0, SMILES [H]O[H]
- S-adenosyl-L-methionine (MNXM1363767; chebi:59789), C15H23N6O5S, charge 1, SMILES C[S+](CC[C@H]([NH3+])C(=O)[O-])C[C@H]1O[C@@H](N2C=NC3=C2N=CN=C3N)[C@H](O)[C@@H]1O
- pyruvate (MNXM23; chebi:15361), C3H3O3, charge -1, SMILES CC(=O)C(=O)[O-]
- tRNA containing N1-methylguanine (MNXM6426; keggC:C04157), C21H32N5O20P3*2, charge 0, SMILES [*][C@@H]1O[C@H](COP(=O)(O)O[C@H]2[C@@H](O)[C@H](N3C=NC4=C3N=C(N)N(C)C4=O)O[C@@H]2COP(=O)(O)O[C@H]2[C@@H](O)[C@H]([*])O[C@@H]2COP(=O)(O)O)[C@@H](O)[C@H]1O
EC numbers: 4.1.3.44 (tRNA 4-demethylwyosine synthase (AdoMet-dependent))

The same reaction in each source database:
- ModelSEED rxn44895: S-Adenosyl-L-methionine + Pyruvate + tRNA containing N1-methylguanine = H2O + CO2 + L-Methionine + 5'-Deoxyadenosine + tRNAPhe-Containing-4-demethylwyosine-37
